Reaction: 2 2-Octaprenyl-6-hydroxyphenol (5 repeating units) (MNXM5483) = 2 2-Octaprenylphenol (5 repeating units) (MNXM6755) + O2 (MNXM735438)
Not balanced or not checked.

The same reaction in each source database:
- BiGG: 2-Octaprenyl-6-hydroxyphenol (5 repeating units) = 0.5 O2 O2 + 2-Octaprenylphenol (5 repeating units)
- ModelSEED: 0.5 O2 + 2-Octaprenylphenol (5 repeating units) = 2-Octaprenyl-6-hydroxyphenol (5 repeating units)

Names: 2-Octaprenylphenol hydroxylase; OPHHX6

Source identifiers: BiGG OPHHX6, ModelSEED rxn09568
MetaNetX MNXR102205
